Pathway: protoheme biosynthesis
Organism: Listeria welshimeri serovar 6b (strain ATCC 35897 / DSM 20650 / CCUG 15529 / CIP 8149 / NCTC 11857 / SLCC 5334 / V8)

Class: Porphyrin-containing compound metabolism

Member: Coproheme decarboxylase, gene chdC (lwe2132), UniProt A0AKL8, EC 1.3.98.5
  Fe-coproporphyrin III + 2 H2O2 + 2 H(+) => heme b + 2 CO2 + 4 H2O [RHEA:56516]
  Fe-coproporphyrin III + H2O2 + H(+) => harderoheme III + CO2 + 2 H2O [RHEA:57940]
  harderoheme III + H2O2 + H(+) => heme b + CO2 + 2 H2O [RHEA:57944]
  Cofactors: Fe-coproporphyrin III
  Function: Involved in coproporphyrin-dependent heme b biosynthesis. Catalyzes the decarboxylation of Fe-coproporphyrin III (coproheme) to heme b (protoheme IX), the last step of the pathway. The reaction occurs in a stepwise manner with a three-propionate intermediate.
  Evidence for the pathway: by sequence model
